Caption: The ubiquitination pathway. (1) Ubiquitin (Ub) is linked to a cysteine residue of a Ub-activating enzyme (E1) via a reaction that uses the energy derived from the hydrolysis of an ATP molecule. (2) Ub is transferred from E1 to the cysteine of a Ub-conjugating enzyme (E2). (3) A complex is formed between E2–Ub and a Ub ligase (E3), which is able to bind a protein substrate. (4) Ub is transferred from E2 to a lysine residue of the protein substrate. Other Ub molecules can be added to the substrate–Ub complex with the same mechanism (steps 1–4). Finally, the polyubiquitinated substrate is recognized and degraded by the proteasome, whereas Ub is released and ready to start a new cycle.
Paper: Huntingtin Ubiquitination Mechanisms and Novel Possible Therapies to Decrease the Toxic Effects of Mutated Huntingtin. Annarita Fiorillo, et al. J Pers Med. 2021 Dec;11(12):1309. PMC8709430, F1
Pathway figure: Huntingtin Ubiquitination Mechanisms and Novel Possible Therapies to Decrease the Toxic Effects of Mutated Huntingtin
